iCstrKCNa01FB23 (BioModels MODEL2304270005): Propanoate metabolism
Organism: Corynebacterium striatum
15 reactions and 15 genes.

reaction | equation | compartment | EC | gene rule | PMID
Methylisocitrate lyase | Methylisocitrate ⇌ Pyruvate + Succinate | cytosol | 4.1.3.30 | WP_086891962 | -
Succinyl-CoA synthetase (ADP-forming) | ATP + CoA + Succinate ⇌ ADP + Phosphate + Succinyl-CoA | cytosol | 6.2.1.5 | WP_086890455 and WP_086890456 | -
Methylglyoxal synthase | Dihydroxyacetone phosphate → Methylglyoxal + Phosphate | cytosol | 4.2.3.3 | WP_086890765 (can also be spontaneous) | -
Aldose reductase (methylglyoxal) | H+ + Methylglyoxal + NADPH → Acetol + NADP+ | cytosol | 1.1.1.- | WP_086892358 | -
Methylmalonate-semialdehyde dehydrogenase (propanol) | CoA + NAD+ + Propanal ⇌ H+ + NADH + Propanoyl-CoA | cytosol | 1.2.1.87 | - | -
2-methylcitrate synthase | H2O + Oxaloacetate + Propanoyl-CoA → 2-Methylcitrate + CoA + H+ | cytosol | 2.3.3.5 | - | -
Propionyl-CoA carboxylase | ATP + Bicarbonate + Propanoyl-CoA → ADP + H+ + (S)-Methylmalonyl-CoA + Phosphate | cytosol | 6.4.1.3 | WP_086890604 or WP_086891952 | -
Methylmalonyl-CoA decarboxylase | H+ + (S)-Methylmalonyl-CoA → CO2 + Propanoyl-CoA | cytosol | 4.1.1.9 | - | -
Phosphate acetyltransferase | Phosphate + Propanoyl-CoA → CoA + Propanoyl phosphate | cytosol | 2.3.1.8 | - | -
Propionate kinase | ADP + Propanoyl phosphate ⇌ ATP + Propionate (n-C3:0) | cytosol | 2.7.2.15 | WP_086890663 or WP_086890727 | -
Acetate-CoA ligase (ADP-forming) | ATP + CoA + Propionate (n-C3:0) → ADP + Phosphate + Propanoyl-CoA | cytosol | 6.2.1.13 | - | -
2-Oxobutanoate formate lyase | 2-Oxobutanoate + CoA → Formate + Propanoyl-CoA | cytosol | 2.3.1.54 | WP_086890807 or WP_086890809 or (WP_086890807 and WP_086890809) | -
Acetyl-CoA C-acetyltransferase | 2 Acetyl-CoA ⇌ Acetoacetyl-CoA + CoA | cytosol | 2.3.1.9 | WP_086890533 or WP_086890755 or WP_086891914 | -
3-ketoacyl-CoA thiolase | Acetoacetyl-CoA + CoA → 2 Acetyl-CoA | cytosol | 2.3.1.9 | WP_086890755 | -
Acetyl-CoA carboxylase | Acetyl-CoA + ATP + Bicarbonate → ADP + H+ + Malonyl-CoA + Phosphate | cytosol | 6.4.1.2 | WP_086890604 or WP_086891945 | -

Genes: WP_086890533, WP_086890755, WP_086891914, WP_086890604, WP_086891945, WP_086892358, WP_086891962, WP_086890765, WP_086890807, WP_086890809, WP_086890663, WP_086890727, WP_086891952, WP_086890455, WP_086890456